6-formylindolo(3,2-b)carbazole
Gallus gallus, Comparative Toxicogenomics Database, MeSH C111855

6-formylindolo(3,2-b)carbazole results in increased expression of mRNA:
- AHR (PMID 25093689)
- CYP1A1 (PMID 21722628)
- CYP1A5 (PMID 26456929)

6-formylindolo(3,2-b)carbazole results in decreased expression of mRNA:
- PCK1 (PMID 21722628)

Interactions in context:
- Ketoconazole promotes the reaction [6-formylindolo(3,2-b)carbazole results in increased expression of CYP1A1 mRNA] (PMID 26456929)
